Caption: Verazine biosynthetic pathway in Veratrum californicum according to Augustin et al. [].
Paper: Representational Difference Analysis of Transcripts Involved in Jervine Biosynthesis. Magdalena Szeliga, et al. Life (Basel). 2020 Jun;10(6):88. PMC7344996, F7
Pathway figure: Verazine biosynthetic pathway in Veratrum californicum according to Augustin et al
